Tnfrsf19 (MGI:MGI:1352474)
GO-CAM causal activity model. Organism: Mus musculus.

Annotated activities:
- Tnfrsf19 acts causally upstream of or within hair follicle development [genetic interaction: PMID 18689798]
- Tnfrsf19 acts causally upstream of or within positive regulation of canonical NF-kappaB signal transduction [direct assay: PMID 10764796]